SUZ12 Loss Amplifies the Ras/ERK Pathway by Activating Adenylate Cyclase 1 in NF1-Associated Neurofibromas
SUZ12 Loss Amplifies the Ras/ERK Pathway by Activating Adenylate Cyclase 1 in NF1-Associated Neurofibromas. Weijie Li, et al. Front Oncol. 2021;11:738300. PMC8526866, F7

Model of SUZ12 loss amplifying the RAS/ERK pathway via ADCY1. Diminished transcriptional repression of ADCY1 by PRC2 after SUZ12 deletion amplifies the RAS signaling pathway through cascade activation of PKA, Rap1 and B-Raf. Different Raf isoforms may play different roles in the p-ERK activation phase.

Possible Homo sapiens genes, matched automatically to the figure's text: RBBP7, RBBP4, EZH1, EZH2, EED, SUZ12, ADCY1
